One subsystem of iRM23NL: Genome-scale metabolic model of Rothia mucilaginosa DSM20746 (BioModels MODEL2310240001), a genome-scale metabolic model of Rothia mucilaginosa ATCC 25296: 8 reactions and 3 genes.

1. Dimethylallyltranstransferase, EC 2.5.1.1
   Dimethylallyl diphosphate + Isopentenyl diphosphate → Geranyl diphosphate + Diphosphate  (cytosol)
   Genes: ROTMU0001_RS04210
   Rhea 22408, 22409; KEGG R01658; MetaNetX MNXR97512

2. Geranyltranstransferase, EC 2.5.1.10
   Geranyl diphosphate + Isopentenyl diphosphate → Farnesyl diphosphate + Diphosphate  (cytosol)
   Genes: ROTMU0001_RS04210
   Rhea 19361, 19362; KEGG R02003; MetaNetX MNXR99634

3. Octaprenyl pyrophosphate synthase, EC 2.5.1.90
   Farnesyl diphosphate + 5 Isopentenyl diphosphate → All-trans-Octaprenyl diphosphate + 5 Diphosphate  (cytosol)
   Genes: ROTMU0001_RS04210
   Rhea 27798, 27799; KEGG R09248; MetaNetX MNXR102153

4. 1-deoxy-D-xylulose 5-phosphate synthase, EC 2.2.1.7
   Glyceraldehyde 3-phosphate + H+ + Pyruvate → CO2 + 1-deoxy-D-xylulose 5-phosphate  (cytosol)
   Rhea 12605, 12606; KEGG R05636; MetaNetX MNXR97831

5. 1-deoxy-D-xylulose reductoisomerase, EC 1.1.1.267
   1-deoxy-D-xylulose 5-phosphate + H+ + NADPH → 2-C-methyl-D-erythritol 4-phosphate + NADP+  (cytosol)
   Rhea 13717, 13718; KEGG R05688; MetaNetX MNXR97830

6. 2-C-methyl-D-erythritol 4-phosphate cytidylyltransferase, EC 2.7.7.60
   2-C-methyl-D-erythritol 4-phosphate + CTP + H+ → 4-(cytidine 5'-diphospho)-2-C-methyl-D-erythritol + Diphosphate  (cytosol)
   Genes: ispD [ROTMU0001_RS08885]
   Rhea 13429, 13430; KEGG R05633; MetaNetX MNXR96807

7. 4-(cytidine 5'-diphospho)-2-C-methyl-D-erythritol kinase, EC 2.7.1.148
   4-(cytidine 5'-diphospho)-2-C-methyl-D-erythritol + ATP → 2-phospho-4-(cytidine 5'-diphospho)-2-C-methyl-D-erythritol + ADP + H+  (cytosol)
   Rhea 18437, 18438; KEGG R05634; MetaNetX MNXR96558

8. 2-C-methyl-D-erythritol 2,4-cyclodiphosphate synthase, EC 4.6.1.12
   2-phospho-4-(cytidine 5'-diphospho)-2-C-methyl-D-erythritol → 2-C-methyl-D-erythritol 2,4-cyclodiphosphate + CMP  (cytosol)
   Genes: WP_044143875.1
   Rhea 23864, 23865; KEGG R05637; MetaNetX MNXR101424

Subsystem: Terpenoid backbone biosynthesis